Relations of Homo sapiens CCDC34 in Comparative Toxicogenomics Database, through Pathway Commons
Gene-to-gene relations here were derived automatically, often by joining two papers through a shared chemical. They need not mean that one gene acts on the other.

CCDC34 has its state changed by AQP7 [PMID 11972053, 32406909]; AQP9 [PMID 11972053, 19341753, 32406909]; AS3MT [PMID 28537708, 32406909]; CTSL [PMID 23968587, 32406909]; GSTO1 [PMID 16930657, 32406909]; PNP [PMID 12928150, 19248796, 32406909]; SLCO1B1 [PMID 16479312, 32406909].
CCDC34 is affected by 2,3,7,8-tetrachlorodibenzodioxine [PMID 21632981, 34747641]; 2-methylcholine [PMID 21179406]; 2-palmitoylglycerol [PMID 37199045]; Copper [PMID 20971185]; Enterolactone [PMID 19167446]; N(alpha)-methyl-L-tryptophan [PMID 31054353]; T-2 toxin [PMID 31863870]; acrylamide [PMID 32763439]; aflatoxin B1 [PMID 19770486, 22100608, 23630614, 25378103, 27153756, 33354967]; all-trans-retinoic acid [PMID 33167477]; arsenite(3-) [PMID 32406909]; azathioprine [PMID 22623647]; belinostat [PMID 27188386]; benzo[a]pyrene [PMID 22316170, 32234424, 32417428]; bisphenol A [PMID 30903817]; butanal [PMID 26079696]; calcitriol [PMID 21592394]; cinnamaldehyde [PMID 19524605]; cisplatin [PMID 27392435, 27594783]; cobalt dichloride [PMID 22941251, 24386269]; coumestrol [PMID 19167446]; cyclosporin A [PMID 20106945, 21632981, 25562108]; diallyl trisulfide [PMID 34995734]; dicrotophos [PMID 28302478]; ethyl methanesulfonate [PMID 23649840].
CCDC34 is affected by formaldehyde [PMID 23649840]; hydrogen peroxide [PMID 21179406]; methyl methanesulfonate [PMID 23649840]; paracetamol [PMID 29067470]; pentanal [PMID 26079696]; perfluorooctanoic acid [PMID 36326898]; silicon dioxide [PMID 25895662]; sunitinib [PMID 31533062]; testosterone [PMID 21592394].
CCDC34 is in a complex with G3BP1.